Identification of differentially expressed genes involved in amino acid and lipid accumulation of winter turnip rape (Brassica rapa L.) in response to cold stress
Identification of differentially expressed genes involved in amino acid and lipid accumulation of winter turnip rape (Brassica rapa L.) in response to cold stress. Yan Fang, et al. PLoS One. 2021;16(2):e0245494. PMC7870078, F4

The images showed that the genes involved in fatty acid synthesis were mapped to the reference pathway using KEGG. The genes annotated in KEGG map were highlighted with red texts and red arrows. The blue box in each pathway showed the expression tendency of genes in two cultivars. The red on the blue box shows upregulated, the green indicates downregulated.
